Organism: Homo sapiens

Regulation collected from pathway and interaction resources:
LHX2 (LIM/homeobox protein Lhx2) induces transcription of [this gene product] [Pavlidis2021; PMID 17350283]

Intercellular roles and location: cell surface, extracellular, plasma membrane, plasma membrane transmembrane, receptor, transmembrane

Target: OR10J5
Identifier: Q8NHC4
Protein name: Olfactory receptor 10J5